# Smad3 (SMAD family member 3)

Organism: Mus musculus
Source: PhosphoSitePlus regulatory sites

Modified sites with a known effect (6):
- S204 phosphorylation: NHSMDAGsPNLSPNP | function: protein stabilization; molecular association, regulation; enzymatic activity, induced | process: apoptosis, induced; transcription, induced; signaling pathway regulation | note: increase MELK stability and activity;  regulate  ASK1/TGF-beta/p53 signaling pathways | PMID 29700281
- S213 phosphorylation: NLSPNPMsPAHNNLD | process: carcinogenesis, inhibited; cell differentiation, induced; transcription, altered | note: regulates Th9 differentiation | PMID 36241625
- S309 phosphorylation: EVFAECLsDSAIFVQ | domain MH2 | function: activity, induced; intracellular localization | note: Nuclear translocation | PMID 17991884
- T388 phosphorylation: GAEYRRQtVTSTPCW | domain MH2 | function: activity, induced; intracellular localization | note: Nuclear translocation | PMID 17991884
- S423 phosphorylation: SPSIRCSsVS_____ | function: molecular association, regulation; intracellular localization | process: carcinogenesis, induced; cell growth, induced; cell motility, induced; cell growth, inhibited; cell differentiation, induced; transcription, induced | protein binding: SMAD4 (induced) | other binding: DNA (induced) | PMID 30042129; 32122971; 34799661; 37350664
- S425 phosphorylation: SIRCSSVs_______ | function: molecular association, regulation; intracellular localization | process: carcinogenesis, induced; cell growth, induced; cell motility, induced; cell growth, inhibited; cell differentiation, induced; transcription, induced | protein binding: SMAD4 (induced) | other binding: DNA (induced) | PMID 30042129; 32122971; 34799661; 37350664

Protein type: DNA-binding; Nuclear receptor co-regulator; Transcription factor
UniProt: Q8BUN5
